# compound 34c [PMID: 24641010]
Type: synthetic organic

Targets:
1. Plasmodium falciparum N-myristoyltransferase [NMT] (inhibitor, inhibition, selective; pKi 8.1; plasmodium falciparum 3d7; PMID 24641010)
2. Plasmodium falciparum N-myristoyltransferase (pEC50 6.6; plasmodium falciparum nf54; [3H]-hypoxanthine incorporation; PMID 24641010)
3. Plasmodium falciparum N-myristoyltransferase (pEC50 6.5; plasmodium falciparum k1; [3H]-hypoxanthine incorporation; PMID 24641010)
4. Plasmodium falciparum N-myristoyltransferase [NMT] (pEC50 6.5; plasmodium falciparum 3d7; [3H]-hypoxanthine incorporation; PMID 24641010)
5. Plasmodium falciparum N-myristoyltransferase (pEC50 6.4; plasmodium berghei; Luciferase bioluminescence assay to measure viability of exoerythrocytic forms (EEF); PMID 24641010)
6. Plasmodium falciparum N-myristoyltransferase (pEC50 6.0; plasmodium falciparum dd2; [3H]-hypoxanthine incorporation; PMID 24641010)